L-alanine biosynthesis II

Organism: Saccharomyces cerevisiae S288C
Source: YeastPathways SGD 22.5

Reaction steps:
1. L-glutamate + pyruvate <=> 2-oxoglutarate + L-alanine (EC 2.6.1.2; ALANINE-AMINOTRANSFERASE-RXN)
   enzyme: alanine aminotransferase, encoded by ALT1 (YLR089C); evidence: experimental, PMID 19396236
   enzyme: transaminase, encoded by ALT2 (YDR111C)

Genes (2): ALT1, ALT2

Identifier: ALANINE-SYN2-PWY
Pathway class: L-alanine Biosynthesis
Evidence: experimental
References: PMID 19396236

Summary:
Alanine is an essential component of protein (as L-alpha-alanine). 

alt1 null mutations demonstrated that under respiratory conditions, the alanine aminotransferase encoded by ALT1 plays a central role in arginine biosynthesis and degradation in Saccharomyces cerevisiae [PMID 19396236]. Under fermentative conditions, Saccharomyces cerevisiae appears to synthesize alanine by an alternative pathway that is independent of Alt1p, but it degrades alanine by the same Alt1p-dependent pathway as used during respiration [PMID 19396236].
